MNXR183140: reaction in the MetaNetX namespace

Reaction: alpha-Man-(1->2)-alpha-Man-(1->2)-alpha-Man-(1->3)-[alpha-Man-(1->2)-alpha-Man-(1->3)-alpha-Man-(1->6)]-beta-Man-(1->4)-beta-GlcNAc-(1->4)-alpha-GlcNAc(PP-Dol) (MNXM1073) + dolichyl beta-D-mannosyl phosphate (MNXM733595) = alpha-Man-(1->2)-alpha-Man-(1->2)-alpha-Man-(1->3)-[alpha-Man-(1->6)-[alpha-Man-(1->2)-alpha-Man-(1->3)]-alpha-Man-(1->6)]-beta-Man-(1->4)-beta-GlcNAc-(1->4)-alpha-GlcNAc(PP-Dol) (MNXM1074) + dolichyl phosphate (MNXM1107957)
Mass and charge balanced.
Compounds:
- alpha-Man-(1->2)-alpha-Man-(1->2)-alpha-Man-(1->3)-[alpha-Man-(1->2)-alpha-Man-(1->3)-alpha-Man-(1->6)]-beta-Man-(1->4)-beta-GlcNAc-(1->4)-alpha-GlcNAc(PP-Dol) (MNXM1073; chebi:59088), C83H142N2O52P2, charge 0, SMILES CC(=O)N[C@H]1[C@H](O[C@H]2[C@H](O)[C@@H](NC(C)=O)[C@@H](OP(=O)(O)OP(=O)(O)OCCC(C)CC/C=C(\C)CC/C=C(\C)CC/C=C(\C)CCC=C(C)C)O[C@@H]2CO)O[C@H](CO)[C@@H](O[C@@H]2O[C@H](CO[C@H]3O[C@H](CO)[C@@H](O)[C@H](O[C@H]4O[C@H](CO)[C@@H](O)[C@H](O)[C@@H]4O[C@H]4O[C@H](CO)[C@@H](O)[C@H](O)[C@@H]4O)[C@@H]3O)[C@@H](O)[C@H](O[C@H]3O[C@H](CO)[C@@H](O)[C@H](O)[C@@H]3O[C@H]3O[C@H](CO)[C@@H](O)[C@H](O)[C@@H]3O[C@H]3O[C@H](CO)[C@@H](O)[C@H](O)[C@@H]3O)[C@@H]2O)[C@@H]1O
- dolichyl beta-D-mannosyl phosphate (MNXM733595; chebi:17624), C31H55O9P, charge 0, SMILES CC(C)=CCC/C(C)=C/CC/C(C)=C/CC/C(C)=C\CCC(C)CCOP(=O)(O)O[C@@H]1O[C@H](CO)[C@@H](O)[C@H](O)[C@@H]1O
- alpha-Man-(1->2)-alpha-Man-(1->2)-alpha-Man-(1->3)-[alpha-Man-(1->6)-[alpha-Man-(1->2)-alpha-Man-(1->3)]-alpha-Man-(1->6)]-beta-Man-(1->4)-beta-GlcNAc-(1->4)-alpha-GlcNAc(PP-Dol) (MNXM1074; chebi:59091), C89H152N2O57P2, charge 0, SMILES CC(=O)N[C@H]1[C@H](O[C@H]2[C@H](O)[C@@H](NC(C)=O)[C@@H](OP(=O)(O)OP(=O)(O)OCCC(C)CC/C=C(\C)CC/C=C(\C)CC/C=C(\C)CCC=C(C)C)O[C@@H]2CO)O[C@H](CO)[C@@H](O[C@@H]2O[C@H](CO[C@H]3O[C@H](CO[C@H]4O[C@H](CO)[C@@H](O)[C@H](O)[C@@H]4O)[C@@H](O)[C@H](O[C@H]4O[C@H](CO)[C@@H](O)[C@H](O)[C@@H]4O[C@H]4O[C@H](CO)[C@@H](O)[C@H](O)[C@@H]4O)[C@@H]3O)[C@@H](O)[C@H](O[C@H]3O[C@H](CO)[C@@H](O)[C@H](O)[C@@H]3O[C@H]3O[C@H](CO)[C@@H](O)[C@H](O)[C@@H]3O[C@H]3O[C@H](CO)[C@@H](O)[C@H](O)[C@@H]3O)[C@@H]2O)[C@@H]1O
- dolichyl phosphate (MNXM1107957; chebi:16214), C25H45O4P, charge 0, SMILES CC(C)=CCC/C(C)=C/CC/C(C)=C/CC/C(C)=C\CCC(C)CCOP(=O)(O)O

The same reaction in each source database:
- ModelSEED rxn39676: Dolichyl phosphate D-mannose + (GlcNAc)2(Man)7(PP-Dol)1 = Dolichyl phosphate + (GlcNAc)2(Man)8(PP-Dol)1
